Cadmium
Acanthopagrus schlegelii, Comparative Toxicogenomics Database, MeSH D002104

Cadmium results in increased expression of mRNA:
- HSP70 (PMID 16780970)
